Pathway figure: Inflammatory-mediated taste dysfunction – Is NO the key?
Paper: Inflammatory-mediated taste dysfunction – Is NO the key?. Sue C. Kinnamon. Brain Behav Immun. ;105:190-191. PMC10155678, F1
Text mining of the figure suggests these Homo sapiens genes: IRF6, NFKB1, TLR4, NOS2, ISYNA1, NOS1, NOS3

Caption: Diagrammatic representation of a taste bud containing representative taste cells on the right, and the LPS transduction pathway on the left. Briefly, LPS binds its receptor (TLR4) located on the taste cell membrane, which activates an intracellular signaling pathway ultimately involving formation of NF-κB. NF-κB enters the nucleus and binds the promoter region of the iNOS gene to initiate transcription and production of iNOS protein. Nitric oxide (NO) gas then diffuses toward the apical membrane of the taste bud to modulate taste receptor signaling and cause taste dysfunction. The same intracellular signaling pathway is also activated by viruses, including COVID-19, but using different receptor mechanisms. Illustration by Dr. Courtney Wilson.
